Lidocaine Mechanism of Action (PW125984)

Organism: Homo sapiens
Category: Drug Action

Description:
Lidocaine is a local anesthetic used in the treatment of ventricular arrhythmias that is administered intravenously. It is a class 1B antiarrhythmic drug, considered moderately effective at blocking sodium ion channels. Its chemical structure consists of an aromatic group which is linked to diethylglycine through an amine bond. Lidocaine works by slowing the rise of the action potential and is therefore effective for treating tachycardia (rapid heart rate) rather than bradycardias (slowed heart rate). The primary mechanism of action occurs in cardiomyocytes, where the unionized form of lidocaine passively diffuses through the cell membrane and into the cytosol. In the cytoplasm, lidocaine becomes ionized by hydrogen ions and is able to bind to sodium ion channels in the membrane. This locks the sodium channels in an “open” state, where they are no longer able to effectively depolarize the cell. The decreased ability to depolarize slows the generation of signals by suppressing the propagation of an action potential. In turn, the decreased action potential slows the rate of heart contractions, treating the ventricular tachycardia.

Proteins:
Voltage-dependent P/Q-type calcium channel subunit alpha-1A (CACNA1A, O00555); Voltage-dependent L-type calcium channel subunit beta-1 (CACNB1, Q02641); Voltage-dependent calcium channel subunit alpha-2/delta-2 (CACNA2D2, Q9NY47); Ryanodine receptor 2 (RYR2, Q92736); Tropomyosin alpha-1 chain (TPM1, P09493); Tropomyosin beta chain (TPM2, P07951); Sodium channel protein type 5 subunit alpha (SCN5A, Q14524); Beta-2-syntrophin (SNTB2, Q13425); Alpha-1-syntrophin (SNTA1, Q13424); Potassium voltage-gated channel subfamily D member 3 (KCND3, Q9UK17); Kv channel-interacting protein 2 (KCNIP2, Q9NS61); Potassium voltage-gated channel subfamily E member 2 (KCNE2, Q9Y6J6); Potassium voltage-gated channel subfamily H member 2 (KCNH2, Q12809); Putative Dol-P-Glc:Glc(2)Man(9)GlcNAc(2)-PP-Dol alpha-1,2-glucosyltransferase (ALG10B, Q5I7T1); Potassium voltage-gated channel subfamily KQT member 1 (KCNQ1, P51787); Potassium voltage-gated channel subfamily E member 1 (KCNE1, P15382); ATP-binding cassette sub-family C member 8 (ABCC8, Q09428); ATP-sensitive inward rectifier potassium channel 8 (KCNJ8, Q15842); ATP-sensitive inward rectifier potassium channel 11 (KCNJ11, Q14654); ATP-binding cassette sub-family C member 9 (ABCC9, O60706); Inward rectifier potassium channel 2 (KCNJ2, P63252); Inward rectifier potassium channel 4 (KCNJ4, P48050); Potassium voltage-gated channel subfamily A member 5 (KCNA5, P22460); Disks large homolog 1 (DLG1, Q12959); G protein-activated inward rectifier potassium channel 1 (KCNJ3, P48549); G protein-activated inward rectifier potassium channel 4 (KCNJ5, P48544); Potassium channel subfamily K member 1 (KCNK1, O00180); Potassium/sodium hyperpolarization-activated cyclic nucleotide-gated channel 4 (HCN4, Q9Y3Q4); Voltage-dependent T-type calcium channel subunit alpha-1H (CACNA1H, O95180); Voltage-dependent T-type calcium channel subunit alpha-1G (CACNA1G, O43497); cAMP-dependent protein kinase catalytic subunit alpha (PRKACA, P17612); cAMP-dependent protein kinase type I-alpha regulatory subunit (PRKAR1A, P10644); Beta-1-syntrophin (SNTB1, Q13884)

Compounds and other labels in the diagram:
Calcium; Hydrogen Ion; Lidocaine; Potassium; Sodium; Troponin

References:
PMID 22822998, PMID 4609637